Curated chemical-gene interactions, Comparative Toxicogenomics Database
Organism: Homo sapiens

The compound results in increased activity of protein:
- NR1I2 (PMID 25455453)
- THRB (PMID 31077750)

The compound binds to protein:
- RXRA, THRB (PMID 31566444)

The compound affects the activity of protein:
- TP53 (PMID 35435491)

Interactions in context:
- [the compound results in increased activity of NR1I2 protein] which results in increased expression of CYP3A4 mRNA (PMID 25455453)
- the compound binds to and results in increased activity of ESR1 protein (PMID 33049310)
- the compound promotes the reaction [THRA protein binds to NCOA2 protein] (PMID 31566444)
- the compound promotes the reaction [THRB protein binds to NCOA2 protein] (PMID 31566444)
- the compound binds to and results in increased activity of NR1I2 protein (PMID 33049310)
- the compound binds to and results in increased activity of PPARG protein (PMID 33049310)
- the compound binds to and results in increased activity of THRA protein (PMID 33049310)
- the compound binds to and results in increased activity of THRB protein (PMID 33049310)

Compound: 3,3',5-triiodothyroacetic acid (MeSH C010642)
